# (GlcNAc)2 (Man)8 (Asn)1
KEGG glycan G10694

## Properties
Mass: 1703.5 (Asn)
Composition: (GlcNAc)2 (Man)8 (Asn)1

## Reactions
H2O + G00011 <=> D-Mannose + G10694 (R06722, EC 3.2.1.209)
GDP-D-mannose + G00011 <=> GDP + G10694 (R06986, EC 2.4.1.232)
GDP-D-mannose + G10694 <=> GDP + G01813 (R08599, EC 2.4.1.232)

## Pathways
N-Glycan biosynthesis (map00510)
Various types of N-glycan biosynthesis (map00513)
Metabolic pathways (map01100)
Protein processing in endoplasmic reticulum (map04141)

## Modules
N-glycan precursor trimming (M00073)
N-glycan biosynthesis, high-mannose type (M00074)

## Orthologs
mannosyl-oligosaccharide alpha-1,2-mannosidase [EC:3.2.1.113] (K01230)
alpha 1,6-mannosyltransferase [EC:2.4.1.232] (K05528)

## Cross-references
CCSD:  1776 1778 1779 3890 3891 5995 7683 7684 7686 7687 7688 11889
13812 20516 22613 26138 31277 36539 38468 43567
GlycomeDB: 242
JCGGDB: JCGG-STR015286
